HDAC4
Type: protein
Organism: Homo sapiens
Identifier: P56524
Protein name: Histone deacetylase 4

Targets:
1. HDAC4 down-regulates MEF2A by binding. PMID 10737771
2. HDAC4 down-regulates MEF2C by binding. PMID 10737771
3. HDAC4 down-regulates MEF2D by binding. PMID 10737771
4. HDAC4 down-regulates the activity of RUNX2 by binding. PMID 15537544
5. HDAC4 down-regulates RUNX2 by deacetylation. PMID 16613856, PMID 22298955
6. HDAC4 down-regulates the activity of RUNX2 by deacetylation. PMID 16613856
7. HDAC4 represses the expression of CDH1 by transcriptional regulation. PMID 25726523
8. HDAC4 represses the expression of HOXB13 by transcriptional regulation (indirect). PMID 19013255
9. HDAC4 represses the expression of MMP13 by transcriptional regulation (indirect). PMID 17656568